KLKB1
Organism: Homo sapiens
Protein name: Plasma kallikrein

Ligands in cell-cell communication lists:
- F12 (Coagulation factor XII): listed by NicheNet v2